Organism: Homo sapiens

Regulation collected from pathway and interaction resources:
- IFNG (Interferon gamma) acts on [this gene product] [Macrophage; PMID 8051173]
- Signalling regulators without a cited paper, each activates [this gene product]: IFNA1, IFNA10, IFNA14, IFNA16, IFNA17, IFNA2, IFNA21, IFNA4, IFNA5, IFNA6, IFNA7, IFNA8, LTA [Wang]
- Signalling regulators without a cited paper, each inhibits [this gene product]: SNCA [Wang]
- Small molecules without a cited paper, each acts on [this gene product]: 11556711, 387447 [CancerDrugsDB]
- Binding partners, no direction known: CFTR [HINT, SPIKE; PMID 17110338, 26618866, 29924966, 17145710]; PSMA1 [HINT, Macrophage, Wang; PMID 33961781, 35858375, 15653075]; PSMA2 [HINT, Macrophage, Wang; PMID 33961781, 35271311, 35858375, 15653075]; PSMA3 [HINT, Macrophage, Wang; PMID 35858375, 15653075]; PSMA4 [HINT, Macrophage, Wang; PMID 35271311, 35858375, 15653075]; PSMA5 [HINT, Macrophage, Wang; PMID 33961781, 35271311, 35858375, 15653075]; PSMA6 [HINT, Macrophage, Wang; PMID 35858375, 15653075]; PSMA7 [HINT, Macrophage, Wang; PMID 33961781, 35858375, 15653075]; PSMB1 [HINT, Macrophage, Wang; PMID 33961781, 35271311, 15653075]; PSMB10 [Macrophage, Wang; PMID 15653075]; PSMB2 [HINT, Macrophage, Wang; PMID 33961781, 35858375, 15653075]; PSMB3 [Macrophage, Wang; PMID 15653075]; PSMB4 [Macrophage, Wang; PMID 15653075]; PSMB5 [Macrophage, Wang; PMID 15653075]; PSMB6 [Macrophage, Wang; PMID 15653075]; PSMB7 [Macrophage, Wang; PMID 15653075]; PSMB8 [Macrophage, Wang; PMID 15653075]; PSMB9 [HINT, Macrophage, Wang; PMID 30833792, 33961781, 15653075]; PSME1 [BioGRID, HINT, HPRD, HuRI, IntAct, Macrophage, SPIKE, Wang; PMID 8663520, 33531497, 33961781, 35271311, 35858375, 9325261, 9346951, 16189514, 32296183, 9403698]; [this gene product] [HINT, HPRD, HuRI, IntAct; PMID 35858375, 9325261, 16189514, 32296183]; SDCBP [HINT, HuRI, IntAct; PMID 33961781, 32296183]

Intercellular roles and location: intracellular

Target: PSME2
Identifier: Q9UL46
Protein name: Proteasome activator complex subunit 2